A compound

Properties
* Formula: C15H18N2O6
* Exact mass: 322.1165
* Mol weight: 322.31

Classification
* Pesticides > Obsolete pesticides > Insecticides > Acaricides

Name of this compound: Binapacryl
KEGG compound C19022

Cross-references
* CAS: 485-31-4
* PubChem: 124489694
* ChEBI: 82153
